uncharacterized protein
KEGG ortholog K09715
